MNXR167499: reaction in the MetaNetX namespace

Reaction: 1,3-di-(9Z-octadecenoyl)-glycerol + H2O = (9Z)-octadecenoate + 3-(9Z-octadecenoyl)-sn-glycerol + H(+)
Mass and charge balanced.
Compounds:
- 1,3-di-(9Z-octadecenoyl)-glycerol (MNXM124515; chebi:75735), C39H72O5, charge 0, SMILES CCCCCCCC/C=C\CCCCCCCC(=O)OCC(O)COC(=O)CCCCCCC/C=C\CCCCCCCC
- H2O (WATER; mnx:WATER), H2O, charge 0, SMILES [H]O[H]
- (9Z)-octadecenoate (MNXM1364393; chebi:30823), C18H33O2, charge -1, SMILES CCCCCCCC/C=C\CCCCCCCC(=O)[O-]
- 3-(9Z-octadecenoyl)-sn-glycerol (MNXM145734; chebi:75938), C21H40O4, charge 0, SMILES CCCCCCCC/C=C\CCCCCCCC(=O)OC[C@H](O)CO
- H(+) (MNXM1; mnx:PROTON), H, charge 1, SMILES [H+]

The same reaction in each source database:
- Rhea 38651: 1,3-di-(9Z-octadecenoyl)-glycerol + H2O = 3-(9Z-octadecenoyl)-sn-glycerol + (9Z)-octadecenoate + H(+)
